Curated chemical-gene interactions, Comparative Toxicogenomics Database
Organism: Oryctolagus cuniculus

Interactions in context:
- the compound affects the reaction [[GNRH1 protein binds to and results in increased activity of GNRHR protein] which results in decreased chemical synthesis of Progesterone] (PMID 20880984)

Compound: Diglycerides (MeSH D004075)
